Reaction: Gibberellin A9 + CO2 = gibberellin A24
Not balanced or not checked.
Compounds:
- Gibberellin A9 (MNXM1364193; keggC:C11863), C19H24O4, charge 0, SMILES C=C1C[C@]23C[C@H]1CC[C@H]2[C@@]12CCC[C@](C)(C(=O)O1)[C@H]2[C@@H]3C(=O)O
- CO2 (MNXM13; chebi:16526), CO2, charge 0, SMILES O=C=O
- gibberellin A24 (MNXM733709; chebi:143957), C20H24O5, charge -2, SMILES C=C1C[C@]23C[C@H]1CC[C@H]2[C@]1(C=O)CCC[C@@](C)(C(=O)[O-])[C@H]1[C@@H]3C(=O)[O-]

The same reaction in each source database:
- KEGG: Gibberellin A24 <=> Gibberellin A9 + CO2
- ModelSEED: Gibberellin A24 = CO2 + Gibberellin A9

Names: (gibberellin-44),2-oxoglutarate:oxygen oxidoreductase; R06326; gibberellin-44 dioxygenase
EC numbers: 1.14.11.12 (gibberellin-44 dioxygenase)
Source identifiers: KEGG R06326, ModelSEED rxn04199
MetaNetX MNXR149498
